Organism: Bos taurus (Bovine)

Sub-pathway: D-glyceraldehyde 3-phosphate and acetaldehyde from 2-deoxy-alpha-D-ribose 1-phosphate
Step 2 of 2: Deoxyribose-phosphate aldolase, gene DERA, UniProt Q3T0V9, EC 4.1.2.4
  2-deoxy-D-ribose 5-phosphate = D-glyceraldehyde 3-phosphate + acetaldehyde [RHEA:12821]
  Location: Cytoplasm. Cytoplasmic granule. Nucleus
  Function: Catalyzes a reversible aldol reaction between acetaldehyde and D-glyceraldehyde 3-phosphate to generate 2-deoxy-D-ribose 5-phosphate. Participates in stress granule (SG) assembly. May allow ATP production from extracellular deoxyinosine in conditions of energy deprivation.

Pathway: 2-deoxy-D-ribose 1-phosphate degradation (carbohydrate degradation) in Bos taurus (Bovine).
